TCA cycle (ubiquinol-2)

Organism: Pseudomonas aeruginosa PAO1
Source: PAMDB

Proteins:
3-isopropylmalate dehydratase large subunit (leuC, PA3121); Isocitrate dehydrogenase [NADP] (icd, PA2623); Succinyl-CoA ligase [ADP-forming] subunit beta (sucC, PA1588)

Metabolites:
L-Malic acid; Adenosine diphosphate; Coenzyme A; Phosphate; NADH; D-threo-Isocitric acid; Carbon dioxide; Oxoglutaric acid; Water; NADP; NADPH; Oxalacetic acid; Hydroquinone; Succinic acid; Quinone; Ubiquinone-2; Hydrogen Ion; Adenosine triphosphate; cis-Aconitic acid; Citric acid; NAD; Succinyl-CoA; Fumaric acid; Acetyl-CoA

Reactions of these enzymes among the pathway's metabolites:
1. Succinyl-CoA + Adenosine diphosphate + Phosphate + ADP => Adenosine triphosphate + Coenzyme A + Succinic acid; enzyme: Succinyl-CoA ligase [ADP-forming] subunit beta (sucC)